EC 2.7.1.232: levoglucosan kinase

Reaction catalysed:
- levoglucosan + ATP + H2O = D-glucose 6-phosphate + ADP + H(+)
Comments:
- Levoglucosan is formed from the pyrolysis of carbohydrates such as starch and cellulose and is an important molecular marker for pollution from biomass burning.
- The enzyme, found in yeast and fungi, requires a magnesium ion. cf. EC 1.1.1.425.
Class: Transferases (EC 2.-.-.-) > Transferring phosphorus-containing groups (EC 2.7.-.-) > Phosphotransferases with an alcohol group as acceptor (EC 2.7.1.-)
Rhea reactions: levoglucosan + ATP + H2O = D-glucose 6-phosphate + ADP + H(+) (RHEA:63428)
Cofactors recorded on its proteins: Mg(2+) (1)

Swiss-Prot proteins (1 in 1 organisms):
- Lipomyces starkeyi (Oleaginous yeast): B3VI55
